Receptor: Cdh23
Organism: Mus musculus
Protein name: Cadherin-23

Ligands in cell-cell communication lists:
1. Pcdh15 (Protocadherin-15): listed by NicheNet v1; predicted